MNXR156878: Exchange of LeuTrpArg

Reaction: Leucyl-Tryptophanyl-Arginine [side 1] = Leucyl-Tryptophanyl-Arginine [side 2]
Mass and charge balanced. Transport between compartments.
Compounds:
- Leucyl-Tryptophanyl-Arginine (MNXM744771; biggM:leutrparg), C23H36N7O4, charge 1, SMILES CC(C)C[C@@H](N)C(=O)N[C@@H](CC1=CNC2=C1C=CC=C2)C(=O)N[C@H](CCCNC(N)=[NH2+])C(=O)O

The same reaction in each source database:
- BiGG EX_leutrparg_e (Exchange of LeuTrpArg): Leucyl-Tryptophanyl-Arginine [model boundary] = Leucyl-Tryptophanyl-Arginine [extracellular]
